Na+-dependent glucose transporters
Signed pathway graph from Reactome. Organism: Homo sapiens.
Genes (3): SLC5A1, SLC5A2, SLC5A9

SLC5A1 activates or gives rise to (+) D-Galactose
SLC5A2 activates or gives rise to (+) Na+
SLC5A9 activates or gives rise to (+) Na+
D-Galactose activates or gives rise to (+) Na+
D-mannose activates or gives rise to (+) D-mannose; Na+
Na+ activates or gives rise to (+) D-Galactose; D-mannose; alpha-D-Glucose; Na+
alpha-D-Glucose activates or gives rise to (+) alpha-D-Glucose; Na+